Organism: Homo sapiens

Regulation collected from pathway and interaction resources:
- CBLN1+NRXN1 complex acts on [this gene product] [CellChatDB, CellPhoneDB; PMID 14612154, 24155668]
- GRID2IP (Delphilin) activates [this gene product] [Lit-BM-17, SIGNOR; PMID 11826110]
- MAGI2 (Membrane-associated guanylate kinase, WW and PDZ domain-containing protein 2) acts on [this gene product] [HPRD, PDZBase; PMID 12589829]
- PTPN4 (Tyrosine-protein phosphatase non-receptor type 4) acts on [this gene product] [HPRD, Lit-BM-17, PDZBase; PMID 10748123]
- AR (Androgen receptor) regulates transcription of [this gene product] [HTRIdb; PMID 20610535]
- FOXP3 (Forkhead box protein P3) regulates transcription of [this gene product] [HTRIdb; PMID 20554955]
- Binding partners, no direction known: GOPC [HPRD, Lit-BM-17; PMID 12372286]

Intercellular roles and location: cell surface, ion channel, receptor, transmembrane, transporter

Target: GRID2
Identifier: O43424
Protein name: Glutamate receptor ionotropic, delta-2